# ZFP91
Organism: Homo sapiens

Complexes listed under this subunit:
1. SEPHS1 x2, QRICH1 x2, ZFP91 [PDB; PDB:9hjt, PDB:9hju]